Pyridoxal 5'-phosphate biosynthesis in Bacillus anthracis

Class: Cofactor biosynthesis

Member: Pyridoxal 5'-phosphate synthase subunit PdxS, gene pdxS (BA_0010), UniProt Q81W27, EC 4.3.3.6
  aldehydo-D-ribose 5-phosphate + D-glyceraldehyde 3-phosphate + L-glutamine = pyridoxal 5'-phosphate + L-glutamate + phosphate + 3 H2O + H(+) [RHEA:31507]
  Evidence for the pathway: by sequence model
Member: Pyridoxal 5'-phosphate synthase subunit PdxT, gene pdxT (BA_0011), UniProt Q81W26, EC 4.3.3.6, 3.5.1.2
  aldehydo-D-ribose 5-phosphate + D-glyceraldehyde 3-phosphate + L-glutamine = pyridoxal 5'-phosphate + L-glutamate + phosphate + 3 H2O + H(+) [RHEA:31507]
  L-glutamine + H2O = L-glutamate + NH4(+) [RHEA:15889]
  Function: Catalyzes the hydrolysis of glutamine to glutamate and ammonia as part of the biosynthesis of pyridoxal 5'-phosphate. The resulting ammonia molecule is channeled to the active site of PdxS.
  Evidence for the pathway: by sequence model
